Organism: Saccharomyces cerevisiae S288C
Source: CYC2008 curated catalogue

Subunits:
RAD55
RAD57

Method: Reconstituted Complex
References: PMID 9159392

Complex: other DNA repair complexes